EC 3.2.1.51: alpha-L-fucosidase (BRENDA) (part 6 of 8)
Reaction: an alpha-L-fucoside + H2O = L-fucose + an alcohol

Protein in Drosophila ananassae: studied in [Intra 2006]; comparative and phylogenetic analysis of alpha-L-fucosidase genes [Intra 2007]
Substrates and products in Drosophila ananassae: 4-methylumbelliferyl-alpha-L-fucopyranoside + H2O -> methylumbelliferone + alpha-L-fucose [Intra 2006]; all eukaryotic alpha-L-fucosidases contain a catalytic N-terminal domain with a (beta/alpha)8-TIM barrel structure and a C-terminal domain [Intra 2007]
Metals and ions in Drosophila ananassae: Ag+ (5 mM, complete inhibition) [Intra 2006]; Cd2+ (5 mM, about 5% inhibition) [Intra 2006]; Co2+ (5 mM, about 5% inhibition) [Intra 2006]; Cu2+ (5 mM, about 5% inhibition) [Intra 2006]; Fe2+ (5 mM, 76% inhibition) [Intra 2006]; Zn2+ (5 mM, 10% inhibition) [Intra 2006]
KM in Drosophila ananassae: 0.125 mM for 4-methylumbelliferyl-alpha-L-fucopyranoside [Intra 2006]
Specific activity in Drosophila ananassae: 0.911 µmol/min/mg [Intra 2006]
Localisation in Drosophila ananassae: plasma membrane (overlying the acrosome, integral membrane protein terminally mannosylated, with the catalytic site oriented towards the extracellular space) [Intra 2006]
Source tissue in Drosophila ananassae: spermatozoon [Intra 2006]
Subunits in Drosophila ananassae: x * 48000 + x * 55000, SDS-PAGE [Intra 2006]
Molecular weight in Drosophila ananassae: 48000 Da (x * 48000 + x * 55000, SDS-PAGE) [Intra 2006]; 55000 Da (x * 48000 + x * 55000, SDS-PAGE) [Intra 2006]; 256000 Da (gel filtration) [Intra 2006]
pH optimum in Drosophila ananassae: 4 [Intra 2006]
pH range in Drosophila ananassae: 3.5-6.3 (pH 3.5: about 55% of maximal activity, pH 6.25: 50% of maximal activity) [Intra 2006]
pI in Drosophila ananassae: 5.7 (acidic form) [Intra 2006]; 6.2 (neutral form) [Intra 2006]
Thermal stability in Drosophila ananassae: 30 °C (30 min, stable) [Intra 2006]; 45 °C (30 min, 40% loss of activity) [Intra 2006]; 50 °C (30 min, complete loss of activity) [Intra 2006]
Storage in Drosophila ananassae: 4°C, 3 weeks, enzyme retains 100% of its activity when stored in presence of 20 mM CHAPS [Intra 2006]
Names used in Drosophila ananassae: FucA [Intra 2007]

Protein in Thermus sp.: studied in [Eneyskaya 2001]
Reaction and mechanism in Thermus sp.: an alpha-L-fucoside + H2O = L-fucose + an alcohol (the enzyme cleaves alpha1-6-, alpha1-3-, alpha1-4- and alpha1-2-O-fucolsyl bonds in fucosylated oligosaccharides) [Eneyskaya 2001]
Substrates and products in Thermus sp.: alpha-L-Fuc-(1-2)-beta-D-Gal-(1-3)-D-GalNAc + H2O -> alpha-L-fucose + beta-D-Gal-(1-3)-D-GalNAc [Eneyskaya 2001]; alpha-L-Fuc-(1-2)-beta-D-Gal-(1-4)-beta-D-GlcNAc-1-Me + H2O -> alpha-L-fucose + beta-D-Gal-(1-4)-beta-D-GlcNAc-1-Me [Eneyskaya 2001]; beta-D-GlcNAc-(1-4)-(alpha-L-Fuc-(1-6))-D-GlcNAc + H2O -> alpha-L-fucose + beta-D-GlcNAc-(1-4)-D-GlcNAc [Eneyskaya 2001]; methyl alpha-L-fucopyranoside + H2O -> methanol + alpha-L-fucose (or methanol or ethanol as acceptor) [Eneyskaya 2001]; not: p-nitrophenyl beta-D-fucoside, p-nitrophenyl beta-L-fucopyranoside, p-nitrophenyl N-acetyl-beta-D-glucosaminide, p-nitrophenyl alpha-mannopyranoside [Eneyskaya 2001]; p-nitrophenyl alpha-L-fucopyranoside + H2O -> p-nitrophenol + alpha-L-fucopyranose (or methanol or ethanol as acceptor) [Eneyskaya 2001]
Inhibitors (-) in Thermus sp.: alpha-L-fucose (competivite inhibition of p-nitrophenyl alpha-L-fucopyranoside hydrolysis) [Eneyskaya 2001]; fucose [Eneyskaya 2001]
Ki in Thermus sp.: 0.15 mM for fucose (pH 6.5, 37°C) [Eneyskaya 2001]
KM in Thermus sp.: 0.2 mM for p-nitrophenyl alpha-L-fucopyranoside (pH 6.5, 37°C) [Eneyskaya 2001]; 3 mM for alpha-L-Fuc-(1-2)-beta-D-Gal-(1-3)-D-GalNAc (pH 6.5, 37°C) [Eneyskaya 2001]; 7 mM for alpha-L-Fuc-(1-2)-beta-D-Gal-(1-4)-beta-D-GlcNAc-1-Me (pH 6.5, 37°C) [Eneyskaya 2001]; 9 mM for beta-D-GlcNAc-(1-4)-(alpha-L-Fuc-(1-6))-D-GlcNAc (pH 6.5, 37°C) [Eneyskaya 2001]; 16 mM for methyl alpha-L-fucopyranoside (pH 6.5, 37°C) [Eneyskaya 2001]
Subunits in Thermus sp.: tetramer (4 * 61000, SDS-PAGE) [Eneyskaya 2001]
Molecular weight in Thermus sp.: 61000 Da (4 * 61000, SDS-PAGE) [Eneyskaya 2001]; 240000 Da (gel filtration) [Eneyskaya 2001]
Temperature optimum in Thermus sp.: 50 °C (optimal temperatures for hydrolysis) [Eneyskaya 2001]
pI in Thermus sp.: 4.2 [Eneyskaya 2001]
pH stability in Thermus sp.: 5.5-7.5 (the enzyme is stable overnight at 37°C) [Eneyskaya 2001]
Thermal stability in Thermus sp.: 37 °C (the enzyme is stable overnight in the pH range from 5.5 to 7.5) [Eneyskaya 2001]; 45 °C (thermal inactivation at temperatures above 45°C) [Eneyskaya 2001]; 60 °C (the activity decreases rapidly at temperatures above 60°C) [Eneyskaya 2001]
Storage in Thermus sp.: 4°C, enzyme freeze dried from aqueous solution containing 3 mM DTT and 5-20 mg/ml bovine serum albumin retains full activity for at least one year [Eneyskaya 2001]

Protein in Penicillium multicolor: studied in [Ajisaka 1998, Farkas 2000]
Reaction and mechanism in Penicillium multicolor: an alpha-L-fucoside + H2O = L-fucose + an alcohol (the enzyme catalyses the transfer of L-fucose from donor structures such as alpha-L FucpOpNP and alpha-L-FucpF to various GlcpNac derivates and glCP, forming alpha-(1-3)linkages) [Farkas 2000]
Natural substrates and products in Penicillium multicolor: alpha-L-Fuc-(1-2)-D-Gal + N-acetyl-D-glucosamine -> alpha-L-Fuc-(1-3)-D-GlcNAc + D-galactose (same yield of transglycosylation and hydrolysis products) [Ajisaka 1998]; alpha-L-Fuc-(1-3)-D-Gal + N-acetyl-D-glucosamine -> alpha-L-Fuc-(1-3)-D-GlcNAc + D-galactose (slower hydrolysis than for the alpha-(1-6)- or alpha-(1-2)-isomers, transglycosylation activity) [Ajisaka 1998]; alpha-L-Fuc-(1-6)-D-Gal + N-acetyl-D-glucosamine -> alpha-L-Fuc-(1-6)-D-GlcNAc + D-galactose (same yield of transglycosylation and hydrolysis products) [Ajisaka 1998]; Fuc-alpha-(1-3)-GlcNAc + H2O -> alpha-L-fucose + N-acetyl-D-glucosamine (slow hydrolysis rate) [Ajisaka 1998]
Substrates and products in Penicillium multicolor: 4-nitrophenyl-alpha-L-fucopyranoside + N-acetyl-D-glucosamine + H2O -> 4-nitrophenol + alpha-L-Fuc-(1-3)-D-GlcNAc (transglycosylation activity; product: no other isomer) [Ajisaka 1998]; alpha-L-fucopyranosyl fluoride + methyl 2-(acetylamino)-2-deoxy-alpha-D-glucopyranoside -> methyl 2-(acetylamino)-2-deoxy-3-O-(6-deoxy-alpha-L-galactopyranosyl)-alpha-D-glucopyranoside + fluoride (product: 13% yield based on the donor substrate) [Farkas 2000]; alpha-L-fucopyranosyl fluoride + N-acetylglucosamine -> 2-(acetylamino)-2-deoxy-3-O-(6-deoxy-alpha-L-galactopyranosyl)-alpha-D-glucopyranose + fluoride (product: 7% yield based on the donor substrate) [Farkas 2000]; alpha-L-fucopyranosyl fluoride + prop-2-en-1-yl 2-(acetylamino)-2-deoxy-alpha-D-glucopyranoside -> prop-2-en-1-yl 2-(acetylamino)-2-deoxy-3-O-(6-deoxy-alpha-L-galactopyranosyl)-alpha-D-glucopyranoside + fluoride (product: 8% yield based on the donor substrate) [Farkas 2000]; alpha-L-fucopyranosyl fluoride + prop-2-en-1-yl 2-(acetylamino)-2-deoxy-beta-D-glucopyranoside -> prop-2-en-1-yl 2-(acetylamino)-2-deoxy-3-O-(6-deoxy-alpha-L-galactopyranosyl)-beta-D-glucopyranoside + fluoride (product: 34% yield based on the donor substrate) [Farkas 2000]; p-nitrophenyl alpha-L-fucopyranoside + methyl 2-(acetylamino)-2-deoxy-alpha-D-glucopyranoside -> methyl 2-(acetylamino)-2-deoxy-3-O-(6-deoxy-alpha-L-galactopyranosyl)-alpha-D-glucopyranoside + p-nitrophenol (product: 29% yield based on the donor substrate) [Farkas 2000]; p-nitrophenyl alpha-L-fucopyranoside + prop-2-en-1-yl 2-(acetylamino)-2-deoxy-alpha-D-glucopyranoside -> prop-2-en-1-yl 2-(acetylamino)-2-deoxy-3-O-(6-deoxy-alpha-L-galactopyranosyl)-alpha-D-glucopyranoside + p-nitrophenol (product: 34% yield based on the donor substrate) [Farkas 2000]; p-nitrophenyl alpha-L-fucopyranoside + prop-2-en-1-yl 2-(acetylamino)-2-deoxy-beta-D-glucopyranoside -> prop-2-en-1-yl 2-(acetylamino)-2-deoxy-3-O-(6-deoxy-alpha-L-galactopyranosyl)-beta-D-glucopyranoside + p-nitrophenol (product: 25% yield based on the donor substrate) [Farkas 2000]
Specific activity in Penicillium multicolor: 0.04 µmol/min/mg [Ajisaka 1998]
Localisation in Penicillium multicolor: extracellular [Ajisaka 1998]
Source tissue in Penicillium multicolor: commercial preparation (lactase-P) [Ajisaka 1998]
Molecular weight in Penicillium multicolor: 180000 Da (gel filtration) [Ajisaka 1998]
pH optimum in Penicillium multicolor: 5 [Ajisaka 1998]
pH stability in Penicillium multicolor: 3-7 (stable within) [Ajisaka 1998]
Thermal stability in Penicillium multicolor: 50 °C (stable up to) [Ajisaka 1998]
Organic solvents in Penicillium multicolor: dimethyl formamide (more stable than the Aspergillus niger enzyme, no loss of activity up to 10%, v/v) [Ajisaka 1998]; dimethyl sulfoxide (more stable than the Aspergillus niger enzyme, no loss of activity up to 20%, v/v) [Ajisaka 1998]; dioxane (more stable than the Aspergillus niger enzyme, no loss of activity up to 10%, v/v) [Ajisaka 1998]
Purification in Penicillium multicolor: partial [Ajisaka 1998]

Protein in Macaca radiata: studied in [Alam 1978]
Substrates and products in Macaca radiata: 4-nitrophenyl-alpha-L-fucopyranoside + H2O -> 4-nitrophenol + alpha-L-fucose [Alam 1978]
Activators (+) in Macaca radiata: bovine serum albumin (increases acitivity up to 100%) [Alam 1978]
Inhibitors (-) in Macaca radiata: 4-chloromercuribenzoate (50% inhibition at 0.0015 mM, totally reversal by addition of 4 mM DTT) [Alam 1978]; Ag2+ (complete inactivation at 1 mM) [Alam 1978]; alpha-L-fucose (competitive inhibition, Ki: 0.275 mM) [Alam 1978]; Cu2+ (complete inactivation at 1 mM) [Alam 1978]; ethanolamine (strong inhibition) [Alam 1978]; Hg2+ (complete inhibition at 1 mM) [Alam 1978]; iodoacetamide (30% inhibition at 1 mM) [Alam 1978]; N-ethylmaleimide (30% inhibition at 1 mM) [Alam 1978]
KM in Macaca radiata: 0.22 mM for 4-nitrophenyl-alpha-L-fucopyranoside [Alam 1978]
Source tissue in Macaca radiata: brain [Alam 1978]
Subunits in Macaca radiata: tetramer (4 * 73500, SDS-PAGE, monomers and dimers also active) [Alam 1978]
Molecular weight in Macaca radiata: 73500 Da (4 * 73500, SDS-PAGE, monomers and dimers also active) [Alam 1978]; 285000 Da (gel filtration) [Alam 1978]
pH optimum in Macaca radiata: 5 (slight different pH-optima for monomeric, dimeric and tetrameric forms) [Alam 1978]
pH stability in Macaca radiata: 5.5 (instability below) [Alam 1978]
Thermal stability in Macaca radiata: 50-55 °C (triphasic heat inactivation due to 3 different heat sensitive forms, forms I and II: less heat sensitive, form III: most heat sensitive) [Alam 1978]
Purification in Macaca radiata: to homogeneity, chromatography steps [Alam 1978]

Protein in Patiria pectinifera: studied in [Ono 2019]
Substrates and products in Patiria pectinifera: 4-nitrophenyl 2-sulfo-alpha-L-fucopyranoside + H2O -> 4-nitrophenol + 2-sulfo-alpha-L-fucopyranose (hydrolysis at 1.9% compared to 4-nitrophenyl-alpha-L-fucopyranoside) [Ono 2019]; 4-nitrophenyl alpha-L-Fuc-(1->2)-beta-D-Gal-(1->4)-beta-D-Glc + H2O -> alpha-L-fucose + 4-nitrophenyl beta-D-Gal-(1->4)-beta-D-Glc (hydrolysis at 1.6% compared to 4-nitrophenyl-alpha-L-fucopyranoside) [Ono 2019]; 4-nitrophenyl alpha-L-Fuc-(1->3)-beta-D-Gal-(1->4)-beta-D-Glc + H2O -> alpha-L-fucose + 4-nitrophenyl beta-D-Gal-(1->4)-beta-D-Glc (hydrolysis at 1.7% compared to 4-nitrophenyl-alpha-L-fucopyranoside) [Ono 2019]; 4-nitrophenyl alpha-L-Fuc-(1->3)-beta-D-Gal-(1->4)-beta-D-Glc + H2O -> alpha-L-fucose + 4-nitrophenyl beta-D-Gal-(1->4)-beta-D-Glc (hydrolysis at 3.7% compared to 4-nitrophenyl-alpha-L-fucopyranoside) [Ono 2019]; 4-nitrophenyl alpha-L-fucopyranoside + H2O -> 4-nitrophenol + alpha-L-fucopyranose [Ono 2019]
Inhibitors (-) in Patiria pectinifera: Hg2+ [Ono 2019]
Source tissue in Patiria pectinifera: ovary (low expression) [Ono 2019]; pancreas [Ono 2019]; testis (low expression) [Ono 2019]
Subunits in Patiria pectinifera: homodimer (2 * 52600, SDS-PAGE) [Ono 2019]
Molecular weight in Patiria pectinifera: 52600 Da (SDS-PAGE) [Ono 2019]; 102000 Da (gel filtration) [Ono 2019]
pH optimum in Patiria pectinifera: 4-5 [Ono 2019]
Temperature optimum in Patiria pectinifera: 70 °C [Ono 2019]
pH stability in Patiria pectinifera: 3-5 (especially stable between pH 3.0 and 5.0) [Ono 2019]
Thermal stability in Patiria pectinifera: 40 °C (stable below) [Ono 2019]; 70 °C (5 min, 80% loss of activity) [Ono 2019]
Names used in Patiria pectinifera: Pap-Alf [Ono 2019]

Protein in Unio elongatulus: studied in [Focarelli 1997]
Substrates and products in Unio elongatulus: 4-nitrophenyl-alpha-L-fucopyranoside + H2O -> 4-nitrophenol + alpha-L-fucose [Focarelli 1997]
KM in Unio elongatulus: 0.71 mM for 4-nitrophenyl-alpha-L-fucopyranoside (sperm-bound enzyme) [Focarelli 1997]; 0.91 mM for 4-nitrophenyl-alpha-L-fucopyranoside (gonad fluid enzyme) [Focarelli 1997]
Localisation in Unio elongatulus: plasma membrane [Focarelli 1997]
Source tissue in Unio elongatulus: gonad (fluid) [Focarelli 1997]; semen (one form tightly bound to the sperm plasma membrane, one form present in the gonad fluid) [Focarelli 1997]
Post-translational modification in Unio elongatulus: glycoprotein (N-linked oligosaccharides only for the gonad fluid enzyme, sperm-bound enzyme not N- or O-linked glycosylated) [Focarelli 1997]
Subunits in Unio elongatulus: monomer (1 * 55971, gonad fluid enzyme, 1 * 67847, sperm-bound enzyme, mass spectrometry) [Focarelli 1997]
Molecular weight in Unio elongatulus: 55970 Da (gonad fluid enzyme, mass spectrometry) [Focarelli 1997]; 55971 Da (1 * 55971, gonad fluid enzyme, 1 * 67847, sperm-bound enzyme, mass spectrometry) [Focarelli 1997]; 67847 Da (1 * 55971, gonad fluid enzyme, 1 * 67847, sperm-bound enzyme, mass spectrometry) [Focarelli 1997]; 67850 Da (sperm-bound enzyme, mass spectrometry) [Focarelli 1997]
pH optimum in Unio elongatulus: 5 (gonad fluid enzyme sharper pH dependence curve than the sperm-bound enzyme) [Focarelli 1997]
Temperature optimum in Unio elongatulus: 50-60 °C [Focarelli 1997]
Storage in Unio elongatulus: 4°C, 10 mM sodium phosphate, pH 5.5, 1 mM EDTA, 1 mM PMSF, one month [Focarelli 1997]
Purification in Unio elongatulus: to homogeneity, two forms, affinity chromatography [Focarelli 1997]

Protein in Dictyostelium discoideum: studied in [Schopohl 1992]; alfA (P10901) (precursor; comparative and phylogenetic analysis of alpha-L-fucosidase genes) [Intra 2007]; alfA (P10901) [Liu 2009a]
Natural substrates and products in Dictyostelium discoideum: 2'-fucosyllactitol + H2O -> alpha-L-fucose + lactitol (low activity) [Schopohl 1992]; 3-fucosyllactitol + H2O -> alpha-L-fucose + lactitol (very low activity) [Schopohl 1992]; 6-O-alpha-L-fucopyranosyl-N-acetylglucosamine + H2O -> alpha-L-fucopyranose + N-acetyl-glucosamine (Fuc-alpha-1,6-GlcNAc-linkage most susceptible) [Schopohl 1992]
Substrates and products in Dictyostelium discoideum: 4-nitrophenyl-alpha-L-fucopyranoside + H2O -> 4-nitrophenol + alpha-L-fucose [Schopohl 1992]
KM in Dictyostelium discoideum: 1.2 mM for 4-nitrophenyl-alpha-L-fucopyranoside [Schopohl 1992]
Specific activity in Dictyostelium discoideum: 5 µmol/min/mg [Schopohl 1992]
Localisation in Dictyostelium discoideum: extracellular (increasing activity up to aggregation stage, not detectable in the growth phase) [Schopohl 1992]; lysosome [Schopohl 1992]
Source tissue in Dictyostelium discoideum: cell culture [Schopohl 1992]
Post-translational modification in Dictyostelium discoideum: glycoprotein [Schopohl 1992]
Subunits in Dictyostelium discoideum: monomer (1 * 62000, SDS-PAGE) [Schopohl 1992]
Molecular weight in Dictyostelium discoideum: 62000 Da (gel filtration) [Schopohl 1992]
pH optimum in Dictyostelium discoideum: 3.7 [Schopohl 1992]
Purification in Dictyostelium discoideum: to homogeneity, affinity chromatography [Schopohl 1992]

Protein in Lamellidens corrianus: studied in [Venugopal 2017]
Substrates and products in Lamellidens corrianus: 4-methylumbelliferyl alpha-L-fucopyranoside + H2O -> 4-methylumbelliferone + alpha-L-fucopyranose [Venugopal 2017]
Inhibitors (-) in Lamellidens corrianus: L-fucose [Venugopal 2017]
Ki in Lamellidens corrianus: 1.09 mM for L-fucose (pH 5.0, 37°C) [Venugopal 2017]
IC50 in Lamellidens corrianus: 2.5 mM for L-fucose (pH 5.0, 37°C) [Venugopal 2017]
KM in Lamellidens corrianus: 0.85 mM for 4-methylumbelliferyl alpha-L-fucopyranoside (pH 5.0, 37°C) [Venugopal 2017]
kcat in Lamellidens corrianus: 1.01 s-1 for 4-methylumbelliferyl alpha-L-fucopyranoside (pH 5.0, 37°C) [Venugopal 2017]
Localisation in Lamellidens corrianus: lysosome [Venugopal 2017]
Subunits in Lamellidens corrianus: monomer (1 * 56000, SDS-PAGE) [Venugopal 2017]
Molecular weight in Lamellidens corrianus: 56000 Da (SDS-PAGE, non-denaturing PAGE) [Venugopal 2017]; 56175 Da (mass spectrometric analysis) [Venugopal 2017]
pH optimum in Lamellidens corrianus: 5-6 [Venugopal 2017]
pH range in Lamellidens corrianus: 4-7 (pH 4.0: about 50% of maximal activity, pH 7.0: about 65% of maximal activity) [Venugopal 2017]
Temperature optimum in Lamellidens corrianus: 60 °C [Venugopal 2017]
Temperature range in Lamellidens corrianus: 50-70 °C (50°C: about 60% of maximal activity, 70°C: about 80% of maximal activity) [Venugopal 2017]
Organic solvents in Lamellidens corrianus: guanidine-HCl (the enzyme unfolds in a broad sigmoidal, cooperative unfolding transition, centered at about 2.2 M guanidinium chloride) [Venugopal 2017]; guanidinium thiocyanate (the enzyme unfolds in a broad sigmoidal, cooperative unfolding transition, centered at about 2.2 M guanidinium thiocyanate) [Venugopal 2017]

Protein in Littorina littorea: studied in [Cabezas 1979]
Natural substrates and products in Littorina littorea: oligosaccharide + H2O -> alpha-L-fucose + ? (di-, tri- and pentasaacharides having alpha-1-2, alpha-1-3, and alpha-1-4 bonds) [Cabezas 1979]; submaxillary mucin + H2O -> alpha-L-fucose + ? (A-minus type and desialyzed, porcine) [Cabezas 1979]; thyroglobulin + H2O -> alpha-L-fucose + ? [Cabezas 1979]
Substrates and products in Littorina littorea: 4-nitrophenyl-alpha-L-fucopyranoside + H2O -> 4-nitrophenol + alpha-L-fucose [Cabezas 1979]; oligosaccharides + H2O -> alpha-L-fucose + ? (di-, tri- and pentasaacharides having alpha-1-2, alpha-1-3, and alpha-1-4 bonds) [Cabezas 1979]
Inhibitors (-) in Littorina littorea: alpha-L-fucose (competitive inhibition at 50 mM) [Cabezas 1979]; Hg2+ (effective non-competitive inhibition at 2 mM) [Cabezas 1979]
KM in Littorina littorea: 0.3 mM for 4-nitrophenyl-alpha-L-fucopyranoside [Cabezas 1979]
Source tissue in Littorina littorea: hepatopancreas [Cabezas 1979]
Post-translational modification in Littorina littorea: glycoprotein (contains 7.4% glucose, 2.2% galactose, 1.8% mannose, 2.2% hexosamine) [Cabezas 1979]
Molecular weight in Littorina littorea: 220000 Da (gel filtration) [Cabezas 1979]
pH optimum in Littorina littorea: 6.5 [Cabezas 1979]
pH stability in Littorina littorea: 5-8 (stable between) [Cabezas 1979]
Thermal stability in Littorina littorea: 60 °C (fully active for 5 min) [Cabezas 1979]
Purification in Littorina littorea: to homogeneity, isoelectric focusing [Cabezas 1979]

Protein in Drosophila melanogaster: comparative and phylogenetic analysis of alpha-L-fucosidase genes [Intra 2007]; Fuca (Q9VTJ4) [Liu 2009a, Xu 2011]; Fuca (Q9VTJ4) (Fuca (Q9VTJ4): Oregon R) [Intra 2015]
Substrates and products in Drosophila melanogaster: 4-methylumbelliferyl-alpha-L-fucopyranoside + H2O -> 4-methylumbelliferone + alpha-L-fucose [Intra 2015]
Function in Drosophila melanogaster: physiological function (enzyme is involved in gamete recognition. Recombinant enzyme interacts with alpha-L-fucose residues present on the micropyle of the Drosophila melanogaster eggshell, confirming that it is a good candidate as receptor involved in gamete interactions in fruit fly) [Xu 2011]; physiological function (role of this glycosidase in sperm-egg interactions in Drosophila. The oligosaccharide recognition ability of the enzyme with defined carbohydrate chains that can functionally mimic egg glycoconjugates is analzed. The enzyme binds to fucose residue and in particular it prefers N-glycans carrying core alpha1,6-linked fucose and core alpha1,3-linked fucose in N-glycans carrying only a terminal mannose residue) [Intra 2015]; physiological function (the enzyme interacts with the egg coats through its core fucose residues and has a potential role in sperm-egg interactions in Drosophila) [Intra 2015]
Localisation in Drosophila melanogaster: plasma membrane (transmembrane protein) [Intra 2015]
Source tissue in Drosophila melanogaster: spermatozoon (localized in the sperm plasma membrane over the acrosome and the tail) [Intra 2015]; spermatozoon (the enzyme is localized in the sperm plasma membrane over the acrosome and the tail) [Intra 2015]
Post-translational modification in Drosophila melanogaster: proteolytic modification (first 25 amino acids near to the N-terminus have characteristics of a signal peptide. If the signal peptide is not removed, it will function as a membrane-anchoring domain) [Xu 2011]
Subunits in Drosophila melanogaster: x * 57700, calculated, x * 80000, recombinant GFP fusion protein including His-tag, SDS-PAGE [Xu 2011]
Molecular weight in Drosophila melanogaster: 57700 Da (x * 57700, calculated, x * 80000, recombinant GFP fusion protein including His-tag, SDS-PAGE) [Xu 2011]; 80000 Da (x * 57700, calculated, x * 80000, recombinant GFP fusion protein including His-tag, SDS-PAGE) [Xu 2011]
Cloning in Drosophila melanogaster: expression in Trichoplusia ni cells [Xu 2011]
Names used in Drosophila melanogaster: FucA [Xu 2011]

Protein in Biomphalaria glabrata: studied in [Perrella 2015]
Substrates and products in Biomphalaria glabrata: 4-methylumbelliferyl alpha-L-fucopyranoside + H2O -> 4-methylumbelliferone + alpha-L-fucopyranose [Perrella 2015]; 4-nitrophenyl alpha-L-fucopyranoside + H2O -> 4-nitrophenol + alpha-L-fucopyranose [Perrella 2015]; fucoidan + H2O -> alpha-L-fucose + ? [Perrella 2015]
Inhibitors (-) in Biomphalaria glabrata: 1-deoxyfuconojirimycin [Perrella 2015]; alpha-L-fucose [Perrella 2015]; Tris [Perrella 2015]
Ki in Biomphalaria glabrata: 0.00002 mM for 1-deoxyfuconojirimycin (30°C, pH not specified in the publication) [Perrella 2015]
KM in Biomphalaria glabrata: 0.0484 mM for 4-methylumbelliferyl alpha-L-fucopyranoside (30°C, pH not specified in the publication) [Perrella 2015]; 0.55 mM for 4-nitrophenyl alpha-L-fucopyranoside (30°C, pH not specified in the publication) [Perrella 2015]
Function in Biomphalaria glabrata: physiological function (besides its digestive role, the enzyme may also be important in host/parasite interactions) [Perrella 2015]
Source tissue in Biomphalaria glabrata: hepatopancreas [Perrella 2015]
Molecular weight in Biomphalaria glabrata: 141000 Da (gel filtration) [Perrella 2015]
pH optimum in Biomphalaria glabrata: 5.8 [Perrella 2015]
pH range in Biomphalaria glabrata: 6.5-8.8 (pH 6.5: about 50% of maximal activity, pH 8.8: about 55% of maximal activity) [Perrella 2015]
Names used in Biomphalaria glabrata: BgFUC [Perrella 2015]

Protein in Trypanosoma cruzi: studied in [Miletti 2003]
Substrates and products in Trypanosoma cruzi: p-nitrophenyl-alpha-L-fucopyranoside + H2O -> p-nitrophenol + alpha-L-fucose [Miletti 2003]
Inhibitors (-) in Trypanosoma cruzi: Tris buffer [Miletti 2003]
Specific activity in Trypanosoma cruzi: 0.002 µmol/min/mg (trypomastigote extracts) [Miletti 2003]; 0.03 µmol/min/mg (epimastigote extracts, comparison of fractions) [Miletti 2003]
Localisation in Trypanosoma cruzi: membrane [Miletti 2003]
Source tissue in Trypanosoma cruzi: epimastigote [Miletti 2003]; trypomastigote [Miletti 2003]
Post-translational modification in Trypanosoma cruzi: glycoprotein [Miletti 2003]
Molecular weight in Trypanosoma cruzi: 50000 Da (SDS-PAGE) [Miletti 2003]
pH optimum in Trypanosoma cruzi: 7 [Miletti 2003]
pH range in Trypanosoma cruzi: 6-7.5 [Miletti 2003]
Temperature optimum in Trypanosoma cruzi: 37 °C [Miletti 2003]
Thermal stability in Trypanosoma cruzi: 37 °C (50% activity after 2 h, complete loss of activity after 4 h) [Miletti 2003]
Storage in Trypanosoma cruzi: 4°C, in the presencen or absence of 50% glycerol, 0.05mg/ml bovine serum albumine or 2 mM beta-mercaptoethanol, enzyme from epimastigote extracts and from NaCl-solubilized membrane fractions are unstable [Miletti 2003]

Protein in Canis lupus lupus: canine [Bielicki 2000]
Substrates and products in Canis lupus lupus: 4-methylumbelliferyl-alpha-L-fucopyranoside + H2O -> 4-methylumbelliferone + alpha-L-fucose [Bielicki 2000]
KM in Canis lupus lupus: 0.14 mM for 4-methylumbelliferyl-alpha-L-fucopyranoside [Bielicki 2000]
Specific activity in Canis lupus lupus: 14.9-17.1 µmol/min/mg (recombinant enzyme, value depending on expression systems and buffer) [Bielicki 2000]
Post-translational modification in Canis lupus lupus: glycoprotein (10%, w/w, carbohydrate content) [Bielicki 2000]
Subunits in Canis lupus lupus: dimer (2 * 50000, SDS-PAGE) [Bielicki 2000]
Molecular weight in Canis lupus lupus: 50000 Da (2 * 50000, SDS-PAGE) [Bielicki 2000]; 156000 Da (gel filtration) [Bielicki 2000]
pH optimum in Canis lupus lupus: 7 (fluorogenic substrate, natural substrates, isolated from dog brain, more readily digested at acidic pH) [Bielicki 2000]
pH range in Canis lupus lupus: 5-9 [Bielicki 2000]
Cloning in Canis lupus lupus: expression in CHO cells [Bielicki 2000]; expression in MDCK cells [Bielicki 2000]
Purification in Canis lupus lupus: to homogeneity, recombinant enzyme [Bielicki 2000]
Application in Canis lupus lupus: medicine (recombinant enzyme will extend the proven efficiacy of enzyme replacement therapy in lysosomal storage disorders e.g. fucosidosis) [Bielicki 2000]

Protein in Mesocricetus auratus: Syrian hamster [Shoarinejad 1993, Johnson 1990]
Substrates and products in Mesocricetus auratus: 4-methylumbelliferyl-alpha-L-fucopyranoside + H2O -> 4-methylumbelliferone + alpha-L-fucose [Shoarinejad 1993, Johnson 1990]
KM in Mesocricetus auratus: 0.07 mM for 4-methylumbelliferyl-alpha-L-fucopyranoside [Johnson 1990]
Specific activity in Mesocricetus auratus: 0.025 µmol/min/mg [Shoarinejad 1993]
Source tissue in Mesocricetus auratus: brain (activities below and above pI 7.0) [Shoarinejad 1993]; liver (activities below and above pI 7.0) [Shoarinejad 1993, Johnson 1990]; spleen (activities below and above pI 7.0) [Shoarinejad 1993]
Post-translational modification in Mesocricetus auratus: glycoprotein [Johnson 1990]
pH optimum in Mesocricetus auratus: 6.8 [Shoarinejad 1993]; 6 (extremely broad optimum) [Johnson 1990]
pH range in Mesocricetus auratus: 5.5-7.5 (high activity between) [Shoarinejad 1993]; 3-5 (high activity between) [Johnson 1990]
Purification in Mesocricetus auratus: near homogeneity [Shoarinejad 1993]

References:
[Bielicki 2000] Bielicki, J.; Muller, V.; Fuller, M.; Hopwood, J.J.; Anson, D.S. Recombinant canine alpha-L-fucosidase: Expression, purification, and characterization (2000), Mol. Genet. Metab., 69, 24-32.
[Ajisaka 1998] Ajisaka, K.; Fujimoto, H.; Miyasato, M. An alpha-L-fucosidase from Penicillium multicolor as a candidate enzyme for the synthesis of alpha (1-3)-linked fucosyl oligosaccharides by transglycosylation (1998), Carbohydr. Res., 309, 125-129.
[Focarelli 1997] Focarelli, R.; Cacace, M.G.; Seraglia, R.; Rosati, F. A nonglycosylated, 68-kDa alpha-L-fucosidase is bound to the mollusc bivalve Unio elongatulus sperm plasma membrane and differs from a glycosylated 56-kDa form present in the seminal fluid (1997), Biochem. Biophys. Res. Commun., 234, 54-58.
[Shoarinejad 1993] Shoarinejad, F.; Alhadeff, J.A. Rodent tissue alpha-L-fucosidases: analysis of brain and spleen isoforms and characterization of the purified hamster liver enzyme (1993), Comp. Biochem. Physiol. B, 105, 523-528.
[Schopohl 1992] Schopohl, D.; Muller-Taubenberger, A.; Orthen, B.; Hess, H.; Reutter, W. Purification and properties of a secreted and developmentally regulated alpha-L-fucosidase from Dictyostelium discoideum (1992), J. Biol. Chem., 267, 2400-2405.
[Johnson 1990] Johnson, S.W.; Alhadeff, J.A. Isoform, kinetic and immunochemical characterization of rodent liver alpha-L-fucosidases (1990), Comp. Biochem. Physiol. B, 97, 713-717.
[Cabezas 1979] Cabezas, J.A.; Reglero, A.; Calvo, P.; Pedro de, M.A. Comparative stuy of alpha-L-fucosidase from three species os marine molluscs: Purification and properties (1979), Glycoconjugate Res., 2, 867-871.
[Alam 1978] Alam, T.; Balasubramanian, A.S. The purification, properties and characterization of three forms of alpha-L-fucosidase from monkey brain (1978), Biochim. Biophys. Acta, 524, 373-384.
[Miletti 2003] Miletti, L.C.; Almeida-de-Faria, M.; Colli, W.; Alves, M.J. Immunocytochemical and biochemical detection of alpha-L-fucosidase in Trypanosoma cruzi (2003), Braz. J. Med. Biol. Res., 36, 595-603.
[Farkas 2000] Farkas, E.; Thiem, J.; Ajisaka, K. Enzymatic synthesis of fucose-containing disaccharides employing the partially purified alpha-L-fucosidase from Penicillium multicolor (2000), Carbohydr. Res., 328, 293-299.
[Eneyskaya 2001] Eneyskaya, E.V.; Kulminskaya, A.A.; Kalkkinen, N.; Nifantiev, N.E.; Arbatskii, N.P.; Saenko, A.I.; Chepurnaya, O.V.; Arutyunyan, A.V.; Shabalin, K.A.; Neustroev, K.N. An alpha-L-fucosidase from Thermus sp. with unusually broad specificity (2001), Glycoconj. J., 18, 827-834.
[Intra 2006] Intra, J.; Cenni, F.; Perotti, M.E. An alpha-L-fucosidase potentially involved in fertilization is present on Drosophila spermatozoa surface (2006), Mol. Reprod. Dev., 73, 1149-1158.
[Intra 2007] Intra, J.; Perotti, M.E.; Pavesi, G.; Horner, D. Comparative and phylogenetic analysis of alpha-L-fucosidase genes (2007), Gene, 392, 34-46.
[Liu 2009a] Liu, S.W.; Chen, C.S.; Chang, S.S.; Mong, K.K.; Lin, C.H.; Chang, C.W.; Tang, C.Y.; Li, Y.K. Identification of essential residues of human alpha-L-fucosidase and tests of its mechanism (2009), Biochemistry, 48, 110-120.
[Xu 2011] Xu, Y.; Intra, J.; Zhang, C.X.; Pasini, M.E. Recombinant expression of Drosophila melanogaster alpha-L-fucosidase in Trichoplusia ni cells (2011), J. Insect Physiol., 57, 1205-1211.
[Perrella 2015] Perrella, N.; Cantinha, R.; Nakano, E.; Lopes, A. Characterization of alpha-L-fucosidase and other digestive hydrolases from Biomphalaria glabrata (2015), Acta Trop., 141, 118-127 .
[Ono 2019] Ono, A.; Suzuki, T.; Gotoh, S.; Kono, H.; Matsui, M.; Aoki, D.; Matsuda, M.; Kawagishi, H.; Ogata, M. Structural investigation of alpha-L-fucosidase from the pancreas of Patiria pectinifera, based on molecular cloning (2019), Carbohydr. Res., 475, 27-33 .
[Intra 2015] Intra, J.; Concetta, V.; Daniela, d.e. .C.; Perotti, M.E.; Pasini, M.E. Drosophila sperm surface alpha-L-fucosidase interacts with the egg coats through its core fucose residues (2015), Insect Biochem. Mol. Biol., 63, 133-143 .
[Venugopal 2017] Venugopal, A.; Sudheer Kumar, C.; Siva Kumar, N.; Swamy, M.J. Kinetic and biophysical characterization of a lysosomal alpha-L-fucosidase from the fresh water mussel, Lamellidens corrianus (2017), Int. J. Biol. Macromol., 104, 432-441 .